TFIIH transcription factor complex (ERCC2, ERCC3, GTF2H1, CDK7, CCNH, GTF2H2)

Organism: Homo sapiens

Subunits:
Cyclin-H (CCNH, UniProt P51946). Regulates CDK7, the catalytic subunit of the CDK-activating kinase (CAK) enzymatic complex. CAK activates the cyclin-associated kinases CDK1, CDK2, CDK4 and CDK6 by threonine phosphorylation. CAK complexed to the core-TFIIH basal transcription factor activates RNA polymerase II by serine phosphorylation of the repetitive C-terminal domain (CTD) of its large subunit (POLR2A), allowing its escape from the promoter and elongation of the transcripts. Involved in cell cycle control and in RNA transcription by RNA polymerase II. Its expression and activity are constant throughout the cell cycle.
Cell division protein kinase 7 (CDK7, UniProt P50613), EC 2.7.11.22; 2.7.11.23. Cyclin-dependent kinases (CDKs) are activated by the binding to a cyclin and mediate the progression through the cell cycle. Each different complex controls a specific transition between two subsequent phases in the cell cycle. CDK7 is the catalytic subunit of the CDK-activating kinase (CAK) complex, a serine-threonine kinase. CAK activates the cyclin-associated kinases CDK1, CDK2, CDK4 and CDK6 by threonine phosphorylation. CAK complexed to the core-TFIIH basal transcription factor activates RNA polymerase II by serine phosphorylation of the repetitive C-terminus domain (CTD) of its large subunit (POLR2A), allowing its escape from the promoter and elongation of the transcripts. Involved in cell cycle control and in RNA transcription by RNA polymerase II. Its expression and activity are constant throughout the cell cycle
TFIIH basal transcription factor complex helicase XPD subunit (ERCC2, UniProt P18074), EC 3.6.4.12. ATP-dependent 5'-3' DNA helicase, component of the core-TFIIH basal transcription factor. Involved in nucleotide excision repair (NER) of DNA by opening DNA around the damage, and in RNA transcription by RNA polymerase II by anchoring the CDK-activating kinase (CAK) complex, composed of CDK7, cyclin H and MAT1, to the core-TFIIH complex. Involved in the regulation of vitamin-D receptor activity. As part of the mitotic spindle-associated MMXD complex it plays a role in chromosome segregation. Might have a role in aging process and could play a causative role in the generation of skin cancers.
TFIIH basal transcription factor complex helicase XPB subunit (ERCC3, UniProt P19447), EC 3.6.4.12. ATP-dependent 3'-5' DNA helicase, component of the core-TFIIH basal transcription factor, involved in nucleotide excision repair (NER) of DNA and, when complexed to CAK, in RNA transcription by RNA polymerase II. Acts by opening DNA either around the RNA transcription start site or the DNA damage.
General transcription factor IIH subunit 1 (GTF2H1, UniProt P32780). Component of the core-TFIIH basal transcription factor involved in nucleotide excision repair (NER) of DNA and, when complexed to CAK, in RNA transcription by RNA polymerase II.
General transcription factor IIH subunit 2 (GTF2H2, UniProt Q13888). Component of the core-TFIIH basal transcription factor involved in nucleotide excision repair (NER) of DNA and, when complexed to CAK, in RNA transcription by RNA polymerase II. The N-terminus interacts with and regulates XPD whereas an intact C-terminus is required for a successful escape of RNAP II form the promoter.